Curated chemical-gene interactions, Comparative Toxicogenomics Database
Organism: Perca fluviatilis

The compound results in decreased expression of protein:
- CYP19A1 (PMID 14636634)

Compound: Clotrimazole (MeSH D003022)
